Enzyme: PCSK1
Organism: Homo sapiens
Modification: cleavage
Protein name: Neuroendocrine convertase 1

Substrates and sites (the sources may list a subunit or partner of the modifying enzyme):
IAPP: Lys72 [SIGNOR; PMID 10931181]; Arg73 [HPRD; PMID 10931181, 11246872, 3053705, 8557106]
PMCH: Arg146 [HPRD; PMID 10037747]
REN: Arg66 [HPRD; PMID 1597471, 3542996]